Estrogen receptor B ligand therapy activates PI3K/Akt/mTOR signaling in oligodendrocytes and promotes remyelination in a mouse model of multiple sclerosis
Estrogen receptor β ligand therapy activates PI3K/Akt/mTOR signaling in oligodendrocytes and promotes remyelination in a mouse model of multiple sclerosis. Shalini Kumar, et al. Neurobiol Dis. ;0:131-144. PMC3674189, F7

DPN binding to OL ERβ induces growth factor (BDNF/Trk-B and IGF-1/IGF-1R) activated phosphorylation of ERβ to pERβ. Such phosphorylation could facilitate the recruitment of unknown co-activators and various enzymes including PI3K. Ligand-mediated activation and autophosphorylation of Src family of tyrosine kinase initiate downstream signaling cascade by phosphorylation and activation. Downstream of PI3K, the pathway activates Akt and mTOR. Phosphorylated Akt activates a number of different pathways and plays an important role in decreasing apoptotic markers, such as calpain and caspase-3, to prevent cell death (as we have described in this report). A key target of p-Akt activation is mTOR, which controls protein synthesis by activating P70S6K. Phosphorylated P70S6K further phosphorylates S6, which is required for protein synthesis to induce cell survival, cell differentiation, and axon myelination.

Text mining of the figure suggests these Homo sapiens genes: IGF1, BDNF, PTEN
